BioModels BIOMD0000000985: Gex-Fabry1984 - model of receptor-mediated endocytosis of EGF in BALB/c 3T3 cells

Publication: PMID 6149699
Annotated as: GO:0006898, NCIT:C20425

We present a mathematical model for analyzing, simulating, and quantitating the dynamic and steady-state characteristics of receptor-mediated endocytosis. The basic processes considered by the model are ligand-receptor binding, diffusion of receptors and ligand-receptor complexes in the plane of the membrane toward and away from coated pits, binding of ligand-receptor complexes to coated pit proteins, endocytosis of coated pit contents, degradation of ligand, and recycling of undegraded receptors. The model accounts quantitatively for a wide variety of kinetic data and makes new predictions about steady-state characteristics. We show that for homogeneous receptors the slope of the Scatchard plot is not necessarily constant but can have a positive or negative derivative, depending on the concentration of coated pit proteins and their reactivity. This finding suggests that binding data, which show linear and concave curves, might be explainable be a simple coated pit-related mechanism. Similarly the relationship between the x-intercept and the number of receptors is also affected by kinetic parameters controlling endocytosis. We briefly discuss these results in terms of possible mechanisms for the action of tumor promoters, the large variations in receptor number and affinity in the literature, and methods for quantitative characterization of parameters.

Compartments: Cell (size 1) BTO:0000218

Species
- Ligand_EGF: initial 1.98731e+14; NCIT:C20425; NCIT:C95009; NCIT:C14136
- Surface_Receptor_External: initial 73000; NCIT:C17067; NCIT:C14136
- Receptor_Ligand_Complex: initial 0; GO:0043235
- Internalised_receptors: initial 25029; NCIT:C17067; NCIT:C14136
- Receptor_Ligand_Pit_Protein_complex: initial 0; GO:0030132; GO:0043235; NCIT:C19398
- Free_pit_proteins: initial 0; GO:0030132
- Internalised_Ligand: initial 0; NCIT:C20425; NCIT:C95009; GO:0005622

Reactions
1. Receptor_Ligand_binding: Surface_Receptor_External + Ligand_EGF => Receptor_Ligand_Complex
   rate = Cell * k1 * Surface_Receptor_External * Ligand_EGF
   NCIT:C20139
2. Receptor_Ligand_dissociation: Receptor_Ligand_Complex => Surface_Receptor_External
   rate = Cell * k_1 * Receptor_Ligand_Complex
   NCIT:C61559
3. Receptor_Ligand_Pit_protein_binding: Receptor_Ligand_Complex + Free_pit_proteins => Receptor_Ligand_Pit_Protein_complex
   rate = Cell * Rate_Law_for_reaction_2(k2, f, Receptor_Ligand_Complex, Free_pit_proteins)
   GO:0005515
4. Receptor_Ligand_Pit_protein_dissociation: Receptor_Ligand_Pit_Protein_complex => Receptor_Ligand_Complex
   rate = Cell * k_2 * Receptor_Ligand_Pit_Protein_complex
   NCIT:C61559
5. Receptor_internalisation: Surface_Receptor_External => Internalised_receptors
   rate = Cell * Rate_Law_for_reaction_4(f, ke_t, Surface_Receptor_External)
   GO:0098739
6. Receptor_Ligand_internal_dissociation: Receptor_Ligand_Complex => Internalised_receptors + Internalised_Ligand
   rate = Cell * Rate_Law_for_reaction_4(f, ke_t, Receptor_Ligand_Complex)
   NCIT:C61559
7. Receptor_Ligand_internal_Pit_protein_dissociation: Receptor_Ligand_Pit_Protein_complex => Internalised_receptors + Internalised_Ligand
   rate = Cell * ke_t * Receptor_Ligand_Pit_Protein_complex
   NCIT:C61559
8. Ligand_utilisation: Internalised_Ligand => (nothing)
   rate = Cell * k1_t * Internalised_Ligand
9. Receptor_externalisation: Internalised_receptors => Surface_Receptor_External
   rate = Cell * ki * Internalised_receptors
   GO:0140115

Rules and equations
- ke_t = ke * (epsilon + (1 - epsilon) * (1 - exp(-time / delTe)^3))
- Internalised_ligand_1000 = Internalised_Ligand * Cell / 1000
- Surface_receptor_ligand_complex_1000 = Receptor_Ligand_Complex * Cell / 1000

Functions
- Rate_Law_for_reaction_2(k2, f, RL, P) = k2 * f * RL * P
- Rate_Law_for_reaction_4(f, ket, Rs) = f * ket * Rs

Parameters
k1 = 8.15e+07; k_1 (k-1) = 0.58; ki = 0.049; k2 = 0.24; k_2 (k-2) = 0; f = 0.2; k1_t (k1(t)) = 0.02; ke = 0.7; epsilon = 0.12; delTe = 6.5